Proposed model depicting classical and nonclassical functions of choline kinase alpha (CHKA)
Choline Kinase Alpha as an Androgen Receptor Chaperone and Prostate Cancer Therapeutic Target. Mohammad Asim, et al. J Natl Cancer Inst. 2016 May;108(5):djv371. PMC4849803, Figure 6

Proposed model depicting classical and nonclassical functions of choline kinase alpha (CHKA). Classical model involves ubiquitination and activation of androgen receptor (AR)–dependent transcription, which results in upregulation of CHKA, which is required for the execution of the Kennedy pathway to produce phosphatidylcholine required for plasma membrane biogenesis. In addition to its role in Kennedy pathway, CHKA can also interact with the AR in cytoplasm and promotes its stability (nonclassical). This could lead to AR overexpression and increased AR signalling, which in turn may allow for more CHKA production. AR = androgen receptor; CHKA = choline kinase alpha; mRNA = Messenger RNA.

Candidate Homo sapiens genes, from OCR of the figure and alias matching: CHKA, AR
